Clocinizine H1-Antihistamine Action
Source: PathBank, through Pathway Commons. Organism: Homo sapiens.
Genes (8): GNAQ, GNB1, GNG2, HRH1, ITPR1, NFKB1, PLCB1, PRKCB
Small molecules (5): 1,2-diacyl-sn-glycerol; 1-phosphatidyl-1D-myo-inositol 4,5-bisphosphate; 1D-myo-inositol 1,4,5-trisphosphate; calcium(2+); histamine
These relations were computed from reaction records, so a cited paper may support only one of the underlying steps.

Relations between its molecules:
- histamine affects HRH1 [PMID 2419744, 11238657, 12147327, 16354729, 18360087, 23333628].
- 1-phosphatidyl-1D-myo-inositol 4,5-bisphosphate is consumed under control of PLCB1 [PMID 11672421, 11752597, 15219998, 15343367, 17376402].
- 1-phosphatidyl-1D-myo-inositol 4,5-bisphosphate is used to produce 1D-myo-inositol 1,4,5-trisphosphate [PMID 7486687, 10579907, 11399424, 11672421, 11752597, 13678960 and 5 more]; 1,2-diacyl-sn-glycerol.
- PLCB1 controls production of 1D-myo-inositol 1,4,5-trisphosphate [PMID 1319997, 1328213, 1708307, 2558572, 3144974, 7683662 and 35 more]; 1,2-diacyl-sn-glycerol [PMID 1333955, 1374290, 1376928, 1599430, 1644792, 1705565 and 20 more].
- ITPR1 controls transport of the chemical calcium(2+) [PMID 1693919, 11413485, 12471263, 15545263, 16920709, 17429043 and 5 more].
- Found in complexes with one another: GNAQ, GNB1, GNG2, HRH1 [PMID 7972043, 9238069, 10518015, 15004227, 15782186, 16099817 and 3 more].
- GNAQ interacts with PLCB1 [PMID 11753430, 12193606, 16754659].
- NFKB1 interacts with PRKCB.